pachastrissamine
Homo sapiens, Comparative Toxicogenomics Database, MeSH C468594

Pachastrissamine analog results in increased expression of protein:
- ATG12, BAX, BECN1, HMOX1, SQSTM1 (PMID 35123989)

Pachastrissamine analog results in increased phosphorylation of protein:
- JUN, MAPK1, MAPK3, MAPK8 (PMID 35123989)

Pachastrissamine analog results in increased cleavage of protein:
- CASP3, CASP9, PARP1 (PMID 35123989)

Pachastrissamine analog affects the expression of protein:
- ATG3, NQO1 (PMID 35123989)

Pachastrissamine analog results in decreased expression of protein:
- BCL2, BCL2L1 (PMID 35123989)

Pachastrissamine analog results in increased lipidation of protein:
- MAP1LC3B (PMID 35123989)

Interactions in context:
- pachastrissamine analog inhibits the reaction [BCL2 protein binds to BECN1 protein] (PMID 35123989)
- pyrazolanthrone inhibits the reaction [pachastrissamine analog inhibits the reaction [BCL2 protein binds to BECN1 protein]] (PMID 35123989)
- SCH772984 inhibits the reaction [pachastrissamine analog inhibits the reaction [BCL2 protein binds to BECN1 protein]] (PMID 35123989)
- pachastrissamine analog inhibits the reaction [BCL2L1 protein binds to BECN1 protein] (PMID 35123989)
- pyrazolanthrone inhibits the reaction [pachastrissamine analog inhibits the reaction [BCL2L1 protein binds to BECN1 protein]] (PMID 35123989)
- SCH772984 inhibits the reaction [pachastrissamine analog inhibits the reaction [BCL2L1 protein binds to BECN1 protein]] (PMID 35123989)
- BECN1 protein affects the reaction [pachastrissamine analog results in increased cleavage of CASP3 protein] (PMID 35123989)
- BECN1 protein affects the reaction [pachastrissamine analog results in increased cleavage of PARP1 protein] (PMID 35123989)
- BECN1 protein affects the reaction [pachastrissamine analog results in increased expression of HMOX1 protein] (PMID 35123989)
- BECN1 protein affects the reaction [pachastrissamine analog results in increased expression of SQSTM1 protein] (PMID 35123989)
- BECN1 protein affects the reaction [pachastrissamine analog results in increased lipidation of MAP1LC3B protein] (PMID 35123989)
- pyrazolanthrone promotes the reaction [pachastrissamine analog results in increased cleavage of CASP3 protein] (PMID 35123989)
- 2-(4-morpholinyl)-8-phenyl-4H-1-benzopyran-4-one promotes the reaction [pachastrissamine analog results in increased cleavage of CASP9 protein] (PMID 35123989)
- 2-(4-morpholinyl)-8-phenyl-4H-1-benzopyran-4-one inhibits the reaction [pachastrissamine analog results in increased expression of HMOX1 protein] (PMID 35123989)
- pyrazolanthrone inhibits the reaction [pachastrissamine analog results in increased expression of HMOX1 protein] (PMID 35123989)
- SCH772984 inhibits the reaction [pachastrissamine analog results in increased expression of HMOX1 protein] (PMID 35123989)
- bafilomycin A1 promotes the reaction [pachastrissamine analog promotes the reaction [KEAP1 protein binds to SQSTM1 protein]] (PMID 35123989)
- pachastrissamine analog promotes the reaction [KEAP1 protein binds to SQSTM1 protein] (PMID 35123989)
- pyrazolanthrone inhibits the reaction [pachastrissamine analog promotes the reaction [KEAP1 protein binds to SQSTM1 protein]] (PMID 35123989)
- SCH772984 inhibits the reaction [pachastrissamine analog promotes the reaction [KEAP1 protein binds to SQSTM1 protein]] (PMID 35123989)
- [2-(4-morpholinyl)-8-phenyl-4H-1-benzopyran-4-one co-treated with pachastrissamine analog] results in increased lipidation of MAP1LC3B protein (PMID 35123989)
- SCH772984 inhibits the reaction [pachastrissamine analog results in increased lipidation of MAP1LC3B protein] (PMID 35123989)
- SCH772984 inhibits the reaction [pachastrissamine analog results in increased phosphorylation of MAPK1 protein] (PMID 35123989)
- SCH772984 inhibits the reaction [pachastrissamine analog results in increased phosphorylation of MAPK3 protein] (PMID 35123989)
- pyrazolanthrone inhibits the reaction [pachastrissamine analog results in increased phosphorylation of MAPK8 protein] (PMID 35123989)
- pachastrissamine analog affects the expression of and affects the localization of NFE2L2 protein (PMID 35123989)
- pyrazolanthrone inhibits the reaction [pachastrissamine analog affects the expression of NQO1 protein] (PMID 35123989)
- SCH772984 inhibits the reaction [pachastrissamine analog results in increased expression of NQO1 protein] (PMID 35123989)
- 2-(4-morpholinyl)-8-phenyl-4H-1-benzopyran-4-one promotes the reaction [pachastrissamine analog results in increased cleavage of PARP1 protein] (PMID 35123989)
- pyrazolanthrone promotes the reaction [pachastrissamine analog results in increased cleavage of PARP1 protein] (PMID 35123989)
- 2-(4-morpholinyl)-8-phenyl-4H-1-benzopyran-4-one inhibits the reaction [pachastrissamine analog results in increased expression of SQSTM1 protein] (PMID 35123989)
- pyrazolanthrone inhibits the reaction [pachastrissamine analog results in increased expression of SQSTM1 protein] (PMID 35123989)
- SCH772984 inhibits the reaction [pachastrissamine analog results in increased expression of SQSTM1 protein] (PMID 35123989)

Effects on cell and tissue processes:
- pachastrissamine analog results in increased apoptotic process, in Stomach, Cell Line, Tumor (PMID 35123989)
- pyrazolanthrone promotes the reaction [pachastrissamine analog results in increased apoptotic process], in Stomach, Cell Line, Tumor (PMID 35123989)
- SCH772984 promotes the reaction [pachastrissamine analog results in increased apoptotic process], in Stomach, Cell Line, Tumor (PMID 35123989)
- [pachastrissamine analog results in increased autophagy] which results in increased autolysosome, in Stomach, Cell Line, Tumor (PMID 35123989)
- pachastrissamine analog results in increased autophagy, in Stomach, Cell Line, Tumor (PMID 35123989)
- 2-(4-morpholinyl)-8-phenyl-4H-1-benzopyran-4-one promotes the reaction [pachastrissamine analog results in decreased cellular metabolic process], in Stomach, Cell Line, Tumor (PMID 35123989)
- bafilomycin A1 affects the reaction [pachastrissamine analog results in decreased cellular metabolic process], in Stomach, Cell Line, Tumor (PMID 35123989)
- BECN1 protein affects the reaction [pachastrissamine analog results in decreased cellular metabolic process], in Stomach, Cell Line, Tumor (PMID 35123989)
- pachastrissamine analog results in decreased cellular metabolic process, in Stomach, Cell Line, Tumor (PMID 35123989)
- pyrazolanthrone promotes the reaction [pachastrissamine analog results in decreased cellular metabolic process], in Stomach, Cell Line, Tumor (PMID 35123989)
- SCH772984 promotes the reaction [pachastrissamine analog results in decreased cellular metabolic process], in Stomach, Cell Line, Tumor (PMID 35123989)
- SQSTM1 protein affects the reaction [pachastrissamine analog results in decreased cellular metabolic process], in Stomach, Cell Line, Tumor (PMID 35123989)
- pachastrissamine analog affects regulation of mitochondrial membrane potential, in Stomach, Cell Line, Tumor, Mitochondria (PMID 35123989)
